SYVN1
Type: protein
Organism: Homo sapiens
Identifier: Q86TM6
Protein name: E3 ubiquitin-protein ligase synoviolin

Targets:
- SYVN1 up-regulates the activity of HERPUD1 by binding. PMID 28827405
- SYVN1 destabilizes CLU by polyubiquitination. PMID 17451556
- SYVN1 destabilizes GPR37 by polyubiquitination. PMID 18241051
- SYVN1 destabilizes HMGCR by polyubiquitination. PMID 14593114
- SYVN1 destabilizes SERPINI1 by polyubiquitination. PMID 21507957
- SYVN1 destabilizes APP by ubiquitination. PMID 29083378
- SYVN1 destabilizes CDKN1B by ubiquitination. PMID 27417417
- SYVN1 down-regulates the quantity of CPT2 by ubiquitination. PMID 33207079
- SYVN1 destabilizes EIF2S1 by ubiquitination. PMID 29233968
- SYVN1 destabilizes GPR37 by ubiquitination. PMID 15572843
- SYVN1 destabilizes NFE2L2 by ubiquitination. PMID 29731393
- SYVN1 destabilizes PTEN by ubiquitination. PMID 29958993